MNXR185135: reaction in the MetaNetX namespace

Reaction: Urolithin C (MNXM145202) + a reduced two electron carrier (MNXM36) = Urolithin A (MNXM88594) + Acceptor (MNXM8975) + H2O (WATER)
Not balanced or not checked.
Compounds:
- Urolithin C (MNXM145202; chebi:174255), C13H8O5, charge 0, SMILES O=C1OC2=C(C=CC(O)=C2)C2=C1C=C(O)C(O)=C2
- a reduced two electron carrier (MNXM36; metacycM:Donor-H2), H4*, charge 0, SMILES [H][*]([H])([H])[H]
- Urolithin A (MNXM88594; chebi:168442), C13H8O4, charge 0, SMILES O=C1OC2=C(C=CC(O)=C2)C2=C1C=C(O)C=C2
- Acceptor (MNXM8975; keggC:C00028)
- H2O (WATER; mnx:WATER), H2O, charge 0, SMILES [H]O[H]

The same reaction in each source database:
- MetaCyc RXN-19217: urolithin C + a reduced two electron carrier => urolithin A + H2O + an oxidized electron carrier
- ModelSEED rxn43411: Donor-H2 + 3,8,9-trihydroxy-urolithin = H2O + Acceptor + 3,8-dihydroxy-urolithin
